Protein: OXTR (oxytocin receptor)
Species: Homo sapiens
Database: PhosphoSitePlus regulatory sites
Protein type: GPCR, family 1; Membrane protein, integral; Membrane protein, multi-pass; Receptor, GPCR
UniProt: P30559

Modified sites with a known effect (1):
- S261 phosphorylation: RVALARVsSVKLISK | domain 7tm_1 | function: molecular association, regulation; phosphorylation | process: signaling pathway regulation | protein binding: G-alpha(q) (induced) | note: induces PKD1 and ERK1 phosphorylation, induces MAPK signaling | PMID 35104164
